(2,4-dichlorophenoxy)acetate degradation in Delftia acidovorans (Pseudomonas acidovorans) (Comamonas acidovorans)

Class: Xenobiotic degradation

Member: 2,4-dichlorophenol 6-monooxygenase, gene tfdB, UniProt Q8KN28, EC 1.14.13.20
  2,4-dichlorophenol + NADPH + O2 + H(+) = 3,5-dichlorocatechol + NADP(+) + H2O [RHEA:20920]
  Cofactors: FAD
